A drug

Properties
- Formula: C6500H9974N1726O2026S52
- Exact mass: 146289.5973
- Mol weight: 146380.57
- Type: Peptide Monoclonal antibody
- Sequence: (Light chain) DIQMTQSPSS LSASVGDRVT ITCRASQSIN SYLDWYQQKP GKAPKLLIYA ASSLQSGVPS RFSGSGSGTD FTLTISSLQP EDFATYYCQQ YYSTPFTFGP GTKVEIKRTV AAPSVFIFPP SDEQLKSGTA SVVCLLNNFY PREAKVQWKV DNALQSGNSQ ESVTEQDSKD STYSLSSTLT LSKADYEKHK VYACEVTHQG LSSPVTKSFN RGEC (Heavy chain) QVQLVESGGG VVQPGRSLRL SCAASGFTFS SYGMHWVRQA PGKGLEWVAV IWYDGSNKYY ADSVKGRFTI SRDNSKNTLY LQMNSLRAED TAVYYCARDP RGATLYYYYY GMDVWGQGTT VTVSSASTKG PSVFPLAPCS RSTSESTAAL GCLVKDYFPE PVTVSWNSGA LTSGVHTFPA VLQSSGLYSL SSVVTVPSSN FGTQTYTCNV DHKPSNTKVD KTVERKCCVE CPPCPAPPVA GPSVFLFPPK PKDTLMISRT PEVTCVVVDV SHEDPEVQFN WYVDGVEVHN AKTKPREEQF NSTFRVVSVL TVVHQDWLNG KEYKCKVSNK GLPAPIEKTI SKTKGQPREP QVYTLPPSRE EMTKNQVSLT CLVKGFYPSD IAVEWESNGQ PENNYKTTPP MLDSDGSFFL YSKLTVDKSR WQQGNVFSCS VMHEALHNHY TQKSLSLSPG K (Disulfide bridge: L23-L88, L134-L194, L214-H139, H22-H96, H152-H208, H265-H325, H371-H429, H227-H'227, H228-H'228, H231-H'231, H234-H'234)

Efficacy
- Antineoplastic, Immune checkpoint inhibitor, Anti-CTLA4 antibody

Diseases
- Hepatocellular carcinoma
- Non-small cell lung cancer

Targets
- CTLA4 (CD152)

Pathways of the targets
- Cell adhesion molecule (CAM) interaction (hsa04514)
- T cell receptor signaling pathway (hsa04660)

Class
- Antineoplastic
- DG02938  Immune checkpoint inhibitor

This drug is Tremelimumab (USAN/INN).
KEGG drug D06657
Also called: Tremelimumab (genetical recombination) (JAN); Tremelimumab-actl; CP 675206; Imjudo (TN)

Classification
- Anatomical Therapeutic Chemical (ATC) classification > L ANTINEOPLASTIC AND IMMUNOMODULATING AGENTS > L01 ANTINEOPLASTIC AGENTS > L01F MONOCLONAL ANTIBODIES AND ANTIBODY DRUG CONJUGATES > L01FX Other monoclonal antibodies and antibody drug conjugates > L01FX20 Tremelimumab
- USP drug classification > Antineoplastics > Monoclonal Antibody/Antibody-Drug Conjugate > Anti-CTLA4 Antibodies > Tremelimumab
- Therapeutic category of drugs in Japan > 4  Agents affecting cellular function > 42  Antineoplastics > 429  Miscellaneous > 4291  Other Antitumors
- Drug groups > Antineoplastic > DG02938  Immune checkpoint inhibitor
- Target-based classification of drugs > Cell surface molecules and ligands > Other cell surface molecules > Immune checkpoints > CTLA4 (CD152)
- New drug approvals in the USA [br08319.html] > New molecular entities and new therapeutic biological products
- New drug approvals in Europe [br08329.html] > European public assessment reports (EPAR) authorised medicine
- New drug approvals in Japan [br08318.html] > Drugs with new active ingredients
- New drug approvals in the USA, Europe and Japan [br08328.html] > Approval dates by FDA, EMA and PMDA

Comment
- Treatment of melanoma
- Therapeutic category: 4291
- ATC code: L01FX20
- Product: D06657<JP/US>

Cross-references
- CAS: 745013-59-6
- PubChem: 47208308
